Potassium Dichromate (part 1 of 2)
Mus musculus, Comparative Toxicogenomics Database, MeSH D011192

Potassium Dichromate results in increased expression of mRNA:
- Aadac, Abcb10, Abcg4, Abcg5, Acsm1, Actl9, Adad1, Adam33, Adamts1, Adamts20, Adamtsl2, Adgrf1, Adh4, Adh6a, Adra1b, Adra2a, Afg3l1, Afmid, Agl, Agrn, Ahdc1, Akr1b7, Akr1b8, Akr1c20, Alpk1, Amy1, Ankar, Ankef1, Ankrd12, Ankrd29, Anks1b, Ano4, Anxa8, Apoa4, Apoc3, Apoh, Apol6, Apol9a, Apom, Apon, Aqp1, Aqp11, Aqp5, Arfgef3, Arhgap31, Arhgef17, Ark2c, Arl5b, Arnt, Arrdc5, Aspm, Aste1, Atp10b, Auts2, Avpr1b, Axin2, B3galt2, Baat, Bace2, Bag4, Bbox1, Bdkrb2, Bgn, Bhlha9, Bhlhe22, Bhlhe41, Bhmt2, Bicc1, Bmp5, Bmpr1a, Boc, Brinp2, Btbd17, C2cd4c, C8a, Cacna1g, Calb2, Calca, Calcb, Cald1, Camk2n1, Caprin1, Ca1, Catsper1, Catsperd, Cbr2, Cbs, Ccdc141, Drc12, Ccdc62, Ccdc74a, Ccl12, Ccl2, Ccl4, Ccl7, Ccl8, Ccnb3, Cd109, Cd1d2, Cd209d, Cd248, Cd276, Cd99l2, Cdcp1, Cdh3, Cdk6, Cdo1, Cdx4, Cela3b, Ces1e, Cfap144, Ch25h, Chl1, Chrm3, Chrna9, Cimap1b, Cldn11, Cldn22, Clec18a, Clec1a, Clec4a2, Clec4f, Clec4g, Clip3, Clxn, Cnih3, Cntfr, Col11a1, Col13a1, Col15a1, Col17a1, Col19a1, Col1a1, Col1a2, Col22a1, Col3a1, Col5a3, Col6a1, Col6a3, Col6a5, Col8a1, Col8a2, Col9a2, Colec11, Coro7, Cpb2, Cps1, Crb2, Crispld2, Crym (PMID 23608068)
- Cst6, Ctbs, Ctsg, Ctsk, Cttnbp2nl, Cwf19l2, Cxcl10, Cxcl11, Cxcl15, Cxcl9, Cyp19a1, Cyp1a1, Cyp1a2, Cyp2b13, Cyp2b9, Cyp2c29, Cyp2c37, Cyp2c40, Cyp2d10, Cyp2d12, Cyp2d22, Cyp2d26, Cyp2e1, Cyp2j5, Cyp2u1, Cyp3a25, Cyp3a44, Cyp4a12a, Cyp4a14, Cyp4b1, Cyp4f15, Cypt1, D6Ertd527e, Daam2, Dach1, Dach2, Dbp, Dcaf12l1, Dcn, Ddr2, Defb5, Degs2, Dgat2, Dhtkd1, Dkk4, Dlgap1, Dmgdh, Dmrtc1b, Dmtn, Dmxl2, Dnaaf1, Dnah10, Dnajc11, Dnajc14, Dock4, Dot1l, Dpp10, Dpyd, Dpys, Drd5, Dusp8, Dydc2, Dynlt2a1, Ear3, Ear6, Ebf4, Ednra, Eea1, Eef1a2, Efemp1, Efna4, Eid3, Enpp2, Entpd7, Epha10, Epha3, Ephb3, Esco1, Esrp1, Etd, Etnk2, Ets1, Evc, Evx1, Exoc1, Fabp2, Fam161a, Fam163b, Fam24a, Sack1g, Fat1, Fbln1, Fbln2, Fbln5, Fbn1, Fbn2, Fbxl5, Fbxo15, Fchsd2, Fermt1, Fermt2, Fezf2, Fgf12, Fgf14, Fgfr2, Fgl1, Fkbp10, Flrt2, Flt1, Fmn1, Fmo3, Fndc1, Folr2, Fpr-rs4, Fras1, Frk, Frmd6, Fstl4, Ftcd, Fuca2, Fxyd2, Fzd3, Fzd7, Galp, Gas6, Gcfc2, Gcsam, Gemin8, Ggt5, Ggt6, Ggt7, Gipr, Gk, Gltpd2, Gng7, Gnrhr, Golga7b, Gpc4, Gphb5, Gpm6a, Gpr141, Gpr156, Gpr19, Gpr37, Gprin1, Gria4, Grid2ip, Gsdma, Gsta3, Gstcd (PMID 23608068)
- Gtpbp1, Gulo, Gys2, Gzmd, H1f10, H2ac8, H60a, Hamp2, Hapln2, Hba-x, Hebp2, Hecw1, Herc1, Hlf, Hmgcr, Hmx3, Hnf4a, Hottip, Hoxd9, Hpgd, Hr, Hrg, Nrg1, Hs3st5, Hsd3b4, Hspa13, Hspb8, Htr2c, Htr3a, Htra1, Ice2, Icosl, Ido2, Ifit2, Ifna2, Ifnlr1, Ifnz, Igfbp5, Igfbp6, Igh, Ighm, Ighg2c, Ighmbp2, Ighv3-8, Igh-VJ558, Igkv3-10, Ikzf2, Il11, Il1rapl2, Il1rl2, Il23r, Il25, Il33, Ilf2, Inmt, Inpp5f, Inpp5j, Ints4, Irgm1, Itgb8, Ivl, Jade3, Jchain, Jph1, Kank1, Kcne1, Kcnh1, Kcnip1, Kcnj10, Kcnk3, Kcns2, Kctd14, Kdr, Kel, Khdrbs1, Kif1a, Kif7, Kl, Klhl31, Klk12, Klk1b21, Klk1b27, Klk1b4, Klk7, Krt1, Krtap4-2, Lama4, Lama5, Lamb3, Lamc2, Large1, Lcorl, Lct, Ldhc, Ldlrad4, Lgals2, Lgi2, Lgi4, Lin7b, Lingo2, Loxl1, Lrit2, Lrrc15, Lrrc36, Lrrc4, Lrrn4cl, Lrrtm2, Ltb4r1, Lum, Ly6f, Ly6g6d, Lypd3, Lyrm7, Maff, Magi3, Map2k7, Mapk10, Mat2b, Mau2, Mb, Mboat2, Mc2r, Mcpt8, Mdh1b, Mest, Met, Mff, Mgam, Mgp, Mlx, Mmp2, Mmrn2, Mogat2, Morc1, Mrc1, Mroh2a, Ms4a4c, Ms4a4d, Mslnl, Mtss2, Muc2, Muc5ac, Mucl1, Mup1, Mutyh, Myh4, Myh7, Myo15a, Myt1l, Nags, Ndufv2 (PMID 23608068)
- Neb, Nectin4, Neil2, Neurl1a, Nfatc2ip, Ninj2, Nipa1, Nipal2, Nkain4, Nkx1-2, Nkx2-4, Nkx3-2, Nlrp4f, Nlrp6, Nlrp9c, Nobox, Notch3, Npr2, Nr1d1, Nr2f2, Nr3c2, Nr4a3, Nrxn1, Nsun2, Nsun6, Ntm, Ntrk3, Nup205, Obox3, Obox5, Odf1, Odf4, Ogn, Olfr197, Oog4, Or10ah1-ps1, Or10g1b, Or13a28, Or1e22, Or1e33, Or1f19, Or1j19, Or2aj6, Or2v1, Or2w4, Or2y11, Or2y1c, Or2y6, Or3a1b, Or4a71, Or4a81, Or4c1, Or4c35, Or4f53, Or4f57, Or4f6, Or4f61, Or4p22, Or4x13, Or51ah3, Or51h1, Or51v15-ps1, Or52ae9, Or52b3, Or52e8b, Or52h1, Or52k2, Or5aq6, Or5as1, Or5b108, Or5b109, Or5b122, Or5b97, Or5d41, Or5e1, Or5h19, Or5i1, Or5p1, Or5w13, Or6c2, Or6c209, Or6c214, Or6c68, Or7e169, Or7g22, Or7g35, Or7h8, Or8g29, Or9g3, Or9i14, Orc1, Osmr, Ovch2, Ovol2, Oxa1l, P2rx6, P3h4, Pafah1b1, Pah, Paqr3, Pard3b, Parva, Pax1, Pax9, Pbld1, Pcdh11x, Pcdh7, Pcdha9, Pcdhb12, Pcdhb17, Pcdhb20, Pcdhb4, Pcdhb8, Pcdhga1, Pcolce2, Pdcd11, Pde12, Pde9a, Pdgfc, Pdgfra, Pdia2, Pdx1, Pdzd4, Pdzd8, Pdzrn3, Per2, Pgk2, Pgm3, Pipox, Pirt, Pkd2l1, Pkhd1l1, Pla2g12b, Pla2g3, Pla2r1, Plcb4, Plcd3, Plxna2, Plxna3, Pmfbp1, Pole, Polh, Polk, Popdc2, Pou3f1, Ppil4, Ppp1r3a, Ppp2r3a, Ppp6r2, Prdm15 (PMID 23608068)
- Prg2, Prickle2, Prickle3, Prkar1b, Prkar2a, Prpf38a, Prrx2, Prss23, Psg23, Ptprk, Pxt1, Qrfp, Rab13, Rab26, Rab3il1, Rad54l2, Rai14, Rapgef6, Rasgrf1, Rasl10a, Rassf6, Rbm4b, Rbms3, Rcbtb1, Rdh19, Retnlg, Rfx2, Rint1, Ripply3, Rnase10, Rnase2a, Rnf144a, Rnf148, Rnf157, Rnf186, Rnf213, Rnf217, Rnmt, Ror1, Rpgrip1, Rps6, Rtn4rl2, Rtp1, S100a3, S1pr3, Sbpl, Scin, Sct, Sdc2, Sec14l3, Sec14l4, Sec62, Sectm1a, Sel1l, Sema3f, Septin12, Septin14, Septin4, Serpina11, Serpina3n, Serpinb11, Serpinb1c, Sfi1, Sfxn4, Sh2d1b1, Shroom3, Shroom4, SI, Slc10a1, Slc16a8, Slc1a7, Slc22a1, Slc24a4, Slc29a3, Slc2a3, Slc44a4, Slc47a1, Slc4a10, Slc5a3, Slc7a11, Slc9a9, Slco1b2, Slco2b1, Slco4a1, Smad9, Snhg8, Sox5, Sp3, Spaca6, Sparc, Spata16, Spata4, Spata6, Speer2, Speer4d, Spint1, Spint4, Spock1, Spon1, Srpk2, Sspo, St8sia5, Steap1, Stfa2l1, Stx1b, Stxbp5, Susd2, Synb, Syne1, Synpo2, Synpr, Syt12, Syt16, Taar4, Tacc2, Tafa1, Tal2, Tars3, Tas1r2, Tbccd1, Tcea3, Tdrd1, Tdrd5, Tef, Terc, Tex2, Tfr2, Themis, Thoc7, Thrsp, Tm9sf4, Tmc4, Tmed11, Tmem108, Tmem132d, Tmem150b, Tmem184b, Tmem225, Cdc50b, Tmprss2, Tnfrsf11b, Tnik, Tnip3, Tnr, Tns3, Tpte, Trav4d-4, Trerf1, Trhr, Trib3 (PMID 23608068)
- Trim67, Trim9, Trnp1, Trpc2, Trpc4, Tspan12, Tspan7, Ttpa, Tyw3, Ubxn7, Ugt2b37, Ushbp1, Usp2, Usp27x, Usp46, Uty, Vamp5, Vcam1, Vmn1r185, Vmn1r201, Vmn1r227, Vmn1r43, Vmn1r49, Vmn2r107, Vmn2r-ps54, Vopp1, Wdr19, Wdr37, Wdr41, Wfdc15a, Wnt9a, Wt1, Xirp2, Xkr5, Lyve1, Xpo5, Xrra1, Zeb2, Zfand5, Zfp207, Zfp24, Zfp26, Zfp286, Zfp287, Zfp317, Zfp326, Zfp345, Zfp37, Zfp422-ps, Zfp454, Zfp462, Zfp532, Zfp609, Zfp646, Zfp663, Zfp664, Zfp697, Zfp81, Zfp868, Zkscan2, Zmym4, Zp3r, Zswim5, Zyg11b (PMID 23608068)
- Atf6, Casp3, Casp7, Casp9, Cat, Ddit3, Hmox1 (PMID 25409916)
- Mt1 (PMID 19276070)

Potassium Dichromate results in decreased expression of mRNA:
- Aasdh, Abat, Abca12, Abca13, Abca14, Abca8b, Abcb11, Abcc3, Abcd1, Abl2, Ablim1, Acad11, Acap1, Ace, Actl7a, Adam6b, Adamts3, Afm, Agbl2, Agbl5, Ager, Ago4, Agrp, Agt, Agtr1b, Agxt, Ahsg, Aif1l, Aipl1, Ak7, Alas2, Aldh1a7, Aldh7a1, Alkbh8, Alox12b, Alox15, Alpk2, Amigo1, Angptl1, Ank2, Ankk1, Ankrd17, Ankrd40, Ankrd53, Ankrd55, Antxrl, Anxa10, Apbb1, Apbb1ip, Apex2, Apol10b, Apol7c, Aqp9, Arhgap10, Arhgap17, Arhgap27, Arhgap42, Arhgap44, Arid2, Arid5b, Arpp21, Art4, Asb4, Aspg, Asz1, Atf7ip2, Atl1, Atp1b1, Atp2c1, Atp4a, Atp6v0a4, Atp6v1g2, Atp8b1, Aurkc, Avil, Azin1, B3galt1, Baiap2l1, Bbs4, Bfsp2, Bhmt, Bmf, Bpifb4, Bptf, Brca2, Brd8, Btc, Btnl1, Bub3, C78859, Cacna1h, Cacnb2, Cadps2, Calcoco2, Calhm4, Calm4, Calu, Carf, Carmil3, Caskin1, Cavin1, Cblb, Cblc, Ccdc146, Ccdc148, Ccdc162, Ccdc68, Ccdc89, Ccl19, Ccne2, Ccni, Ccnl2, Cd200r3, Cd209b, Cd209f, Cd70, Cdc14b, Cdca8, Cdh11, Cdh24, Cdhr2, Cdkl5, Cdrt4, Ceacam10, Cep290, Cep70, Cfap57, Chrdl1, Chrdl2, Chrna4, Chrna7, Clca1, Clec2l, Clnk, Clpx, Cltrn, Cma1, Cmklr2, Cntrl, Col23a1, Col4a3, Cpa3, Cpeb3, Crb1, Creb5, Crem, Crip3, Crkl, Crot, Crppa (PMID 23608068)
- Crtc1, Crxos, Cry2, Cryaa, Cryba1, Cryba2, Csn1s1, Cst5, Cth, Ctsq, Cttn, Cwf19l1, Cxcl12, Cxcr2, Cyp11b2, Cyp1b1, Cyp26a1, Cyp2a12, Cyp2a4, Cyp2c65, Cyp2j11, Cyp2j13, Cyp3a11, Cyth2, D2Ertd127e, D2hgdh, D5Ertd579e, Dact1, Dcaf8, Dcc, Dcdc2a, Dclk1, Dcst1, Ddx11, Decr1, Defb1, Defb13, Defb9, Dennd4a, Dennd5b, Dgkg, Dido1, Diras1, Disc1, Dmc1, Dmrt2, Dnaja4, Dnajc22, Dock9, Dop1b, Dpysl4, Dqx1, Drc7, Drd1, Dst, Dusp18, E2f5, Ece2, Efcab12, Efcab5, Efhd1, Egln3, Eif4a1, Elovl2, Eml5, Eno4, Enox1, Enthd1, Epb41l3, Epb41l4a, Ephb2, Ephb6, Erc2, Ercc6, Ereg, Esd, Esyt2, Exosc9, F2rl3, Fabp4, Faim2, Fam110c, Fam135a, Fam174b, Fam186b, Fam228b, Fank1, Fblim1, Fbp1, Fbxl16, Fbxo44, Fcgbp, Ffar1, Fga, Fgf1, Fgf13, Fgf3, Fgf9, Fibin, Fkbp11, Flnc, Fmo2, Fmo5, Fmr1nb, Foxa1, Foxj3, Fxyd4, Fzd5, Fzd6, Gabbr2, Gabrr2, Galnt17, Garin1b, Garin3, Garin5b, Gask1a, Gc, Gcc2, Gcgr, Gckr, Gcn1, Gdf1, Gen1, Gls2, Glt28d2, Gml, Gml2, Gnal, Gnb3, Gp1ba, Gpatch3, Gpbar1, Gphn, Gpr119, Gpr34, Gpr62, Gpr87, Grin2b, Grk3, Grm7, Gstm7, Gtf3c6, Gucy1a1, Gypa, H1f0, H1f6, H2-M10.4, Hacd1, Hace1, Hba-a1 (PMID 23608068)
- Hba-a2, Hbb-b1, Hbq1b, Hcn3, Heg1, Hes3, Hes7, Heyl, Hgd, Hltf, Hmga2, Hnf1b, Hook1, Hoxb3, Hoxb7, Hoxb8, Hoxc10, Hoxd3, Hpd, Hpx, Hs1bp3, Hsd17b13, Hsf2, Hsf4, Hspa12a, Htr4, Htr6, Hycc2, Igfbp1, Igfbp3, Ighv1-9, Igkv10-94, Igkv1-135, Igkv4-86, Igkv5-48, Ihh, Il1rn, Il22ra2, Il23a, Il9r, Inhba, Inhbc, Ip6k3, Drc11, Iqcf1, Iqcf5, Itga2, Itgae, Itgb4, Itih2, Itih3, Izumo2, Jade3, Kdm4c, Jmy, Jph2, Jsrp1, Katnb1, Kbtbd8, Kcng4, Kcnh5, Kcnip2, Kcnj16, Kctd12b, Kidins220, Kif11, Kif13b, Klhl12, Klhl29, Klhl41, Klk9, Klra22, Klre1, Kng1, Krt13, Krt2, Krt20, Krt4, Krt78, Krt86, Lama2, Lama3, Lamp2, Large2, Lce1m, Leo1, Letm2, Lgr4, Lhx6, Lin52, Lmcd1, Lmo3, Lox, Loxl4, Lpcat2b, Lrch1, Lrguk, Lrig2, Lrp8, Lrrc26, Lrrc3b, Lrrc9, Ltk, Lysmd1, Magea1, Man2b1, Map1a, Map2, Map4, Map4k4, Marchf11, Marchf8, Marveld3, Mat1a, Matn4, Mcam, Mcc, Mcph1, Mcpt4, Mdk-ps1, Megf10, Mei1, Mfap3l, Mfn1, Mical2, Mipol1, Mir145a, Mmp17, Mpdz, Mpl, Mrgprb2, Mroh2b, Msrb3, Mthfd2l, Mthfs, Mtus1, Mybl1, Myct1, Myh2, Napg, Nat8, Nav2, Nav3, Nbeal2, Net1, Nexmif, Nhsl1, Nipbl, Nkpd1, Nmur1 (PMID 23608068)
- Nodal, Npnt, Nr2c1, Nr5a2, Nrcam, Nrg2, Nrip2, Ntf3, Ntrk1, Nudt10, Nufip1, Nup214, Nvl, Odf2, Ofcc1, Olfr100, Olig1, Or10ad1c, Or10c1, Or10d4b, Or12j4, Or14r1-ps1, Or1o11, Or2a5, Or2n1, Or4a75, Or4c3, Or4f60, Or51d1, Or51f2, Or52p1, Or5ak24, Or5b101, Or5b117, Or5w15, Or6c216, Or6p1, Or7g18, Or8c8, Or8g2, Or8k25, Or9i1, Or9m1b, Orm3, Osbpl10, Osbpl8, Ostf1, Otud4, Otud6a, Ovgp1, Oxct2a, P2rx3, P2ry1, Pak6, Palm3, Pappa, Paqr9, Pard3, Pard6b, Parm1, Patj, Pcbd1, Pcdh9, Pcdhb21, Pcdhb6, Pcyt1b, Pdcd1lg2, Pdcl, Pde4dip, Pdp1, Pds5a, Peak1, Pgc, Pggt1b, Pglyrp2, Phf14, Pikfyve, Pilrb2, Pip, Pkd2l2, Pkhd1, Pkib, Pla2g2f, Plce1, Plcg1, Plcxd2, Plekha5, Plekha7, Plekhg1, Pnkd, Podn, Poglut3, Polq, Pop1, Pou3f2, Ppm1h, Ppp1r14a, Ppp1r14d, Prag1, Rbl1, Prdm2, Prmt8, Proc, Prodh2, Prol1, Proz, Prpsap1, Prss34, Prss42, Prtg, Ptbp2, Ptchd4, Ptp4a3, Ptpn6, Pwwp4b, Pyroxd1, Pzp2, Rab23, Rabepk, Rabl2, Rapgef4, Rarg, Rdh7, Reep2, Reep3, Reg3d, Rflnb, Rgp1, Rhod, Rhox3a, Rigi, Ripor3, Rnf133, Rnf170, Rnft2, Robo2, Rpgrip1l, Rprm, Rsph6a, Rtn2, Rxfp2, Rxrg, Ryr3, Sap130, Scg3, Scmh1, Scml2, Scn11a, Scn3a, Scrt2 (PMID 23608068)
- Scube2, Seh1l, Sema5a, Serinc4, Serpina1d, Serpinb1b, Serpinb6a, Serpinc1, Serpind1, Sez6l, Sgca, Sgip1, Sh2d5, Sh3gl2, Shank1, Shank3, She, Shprh, Siglece, Sin3b, Slc10a4, Slc12a3, Slc12a5, Slc13a4, Slc16a12, Slc22a15, Slc22a8, Slc24a2, Slc25a14, Slc27a2, Slc27a5, Slc2a12, Slc2a2, Slc35a5, Slc35f4, Slc4a1, Slc66a2, Slc6a11, Slc7a12, Slit3, Smg5, Snai3, Snap25, Snca, Sncb, Sobp, Sos1, Sowaha, Sox6, Spats2l, Spdef, Sphk1, Spic, Spink4, Spred2, Spsb4, Sptb, Srcin1, Srst, Ssb, Ssbp1, Stbd1, Stradb, Sufu, Sulf1, Sult2a4, Syce1, Syn3, Synj2, Syp, Syt10, Tac1, Taf4b, Taf7, Tbc1d17, Tbkbp1, Tbx20, Tcf21, Tcte2, Tdo2, Tdrd12, Tdrd9, Tektl1, Tenm2, Tex14, Tgfb1i1, Thap6, Thbs4, Thoc1, Tjp1, Tlr8, Tm4sf4, Tmco1, Vma12, Tmem220, Tmpo, Tmprss13, Tmprss15, Tnfrsf10b, Tnrc6b, Tom1l1, Tomm40, Tpcn2, Tpsab1, Trappc12, Trib2, Trim2, Trim6, Trim68, Trip4, Trp53tg5, Trpm7, Trpv6, Tsg101, Tsx, Ttbk2, Ttc12, Ttc23, Ttll3, Ttn, Ttyh1, Tub, Txndc8, Uaca, Ube2w, Ucp3, Uevld, Uggt2, Unkl, Uroc1, Ush1c, Usp34, Vax1, Vax2, Vegfa, Vip, Vmn1r28, Vmn1r69, Vmn2r29, Vps13d, Vtn, Wdr31, Wdr72, Wfikkn2, Wiz, Wscd1, Xpr1, Yju2, Ylpm1, Zbbx (PMID 23608068)
- Zbtb46, Zc3h4, Zc3h6, Zcchc7, Zdhhc15, Zfp125, Zfp174, Zfp239, Zfp33b, Zfp35, Zfp389, Zfp420, Zfp451, Zfp473, Zfp518a, Zfp606, Zfp607a, Zfp62, Zfp689, Zfp72, Zfp759, Zfp781b, Zfp839, Zfp866, Zfp871, Zfp882, Zfp9, Zfp91, Zfp933, Zfp934, Zfp945, Zfp950, Zfp961, Zfyve16, Zfyve26, Znfx1, Znhit6, Zp2, Zscan4c (PMID 23608068)
- Hmox1 (PMID 16775837)

Potassium Dichromate affects the expression of mRNA:
- Add2, Adgrl3, Adh1, Akr1c6, Alb, Aldob, Apoa1, Apoa2, Apoa5, Apob, Arhgdig, Azgp1, C4bp, Ca3, Ccdc30, Cd55, Ces1g, Ces1c, CES3, Ces3b, Cfap58, Cfi, Cntnap2, Ctnnal1, Cyp2a5, Cyp2d9, Cyp3a41a, Dscaml1, Dusp9, F2, Fabp1, Fbxl21, Fbxo24, Fetub, Fgb, Fgg, H2-Eb2, H2-Q10, Hectd2, Ifi203, Klrb1f, Lrat, Map7, Mbl2, Mcf2l, Morc4, Mtrr, Mug1, Mug2, Mup3, Mup4, Plg, Pon1, Rbp4, Rgn, Rgs5, Scgb2b27, Serpina1b, Serpina1e, Serpina3k, Serpina3m, Serpina6, Serpinf2, Sfmbt2, Slc1a2, Spsb1, Stox2, Tfdp2, Uox, Xpo1, Zfp612 (PMID 23608068)

Potassium Dichromate results in increased expression of protein:
- Atp5f1b, Hspd1, Krt10, Krt16, Krt17 (PMID 19771553)
- Bax, Casp3, Cycs, Trp53 (PMID 19219935)
- Atf4, Eif2ak3, Hmga2 (PMID 36473502)
- Il4ra (PMID 22381623)

Potassium Dichromate results in decreased activity of protein:
- Ache, Bche (PMID 35547012)
- Cat (PMID 15621940)

Potassium Dichromate results in increased activity of protein:
- Casp9 (PMID 25409916)
- Cat (PMID 11337112)
- Nfe2l2 (PMID 17420218)

Potassium Dichromate results in decreased expression of protein:
- Bcl2 (PMID 19219935)
- Ocln (PMID 37146930)

Potassium Dichromate results in increased expression of:
- Hmox1, Nqo1 (PMID 17420218)

Interactions in context:
- biochanin A inhibits the reaction [[sodium arsenite co-treated with Potassium Dichromate] results in decreased activity of ACHE protein] (PMID 35547012)
- [coenzyme Q10 co-treated with biochanin A co-treated with Phloretin] inhibits the reaction [[sodium arsenite co-treated with Potassium Dichromate] results in decreased activity of ACHE protein] (PMID 35547012)
- Phloretin inhibits the reaction [[sodium arsenite co-treated with Potassium Dichromate] results in decreased activity of ACHE protein] (PMID 35547012)
- [sodium arsenite co-treated with Potassium Dichromate] results in decreased activity of ACHE protein (PMID 35547012)
- [Potassium Dichromate co-treated with potassium chromate(VI)] inhibits the reaction [Benzo(a)pyrene results in increased expression of ACIN1 mRNA] (PMID 14625279)
- [Potassium Dichromate results in increased abundance of chromium hexavalent ion] which results in increased expression of ACTA2 protein (PMID 31756458)
- SHH protein affects the reaction [[Potassium Dichromate results in increased abundance of chromium hexavalent ion] which results in increased expression of ACTA2 protein] (PMID 31756458)
- [Potassium Dichromate co-treated with potassium chromate(VI)] inhibits the reaction [Benzo(a)pyrene results in increased expression of AJUBA mRNA] (PMID 14625279)
- [Potassium Dichromate co-treated with potassium chromate(VI)] inhibits the reaction [Benzo(a)pyrene results in increased expression of ALDH3A1 mRNA] (PMID 14625279)
- [Potassium Dichromate co-treated with potassium chromate(VI)] inhibits the reaction [Benzo(a)pyrene results in increased expression of ALG2 mRNA] (PMID 14625279)
- biochanin A inhibits the reaction [[sodium arsenite co-treated with Potassium Dichromate] results in decreased activity of BCHE protein] (PMID 35547012)
- [coenzyme Q10 co-treated with biochanin A co-treated with Phloretin] inhibits the reaction [[sodium arsenite co-treated with Potassium Dichromate] results in decreased activity of BCHE protein] (PMID 35547012)
- coenzyme Q10 inhibits the reaction [[sodium arsenite co-treated with Potassium Dichromate] results in decreased activity of BCHE protein] (PMID 35547012)
- Phloretin inhibits the reaction [[sodium arsenite co-treated with Potassium Dichromate] results in decreased activity of BCHE protein] (PMID 35547012)
- [sodium arsenite co-treated with Potassium Dichromate] results in decreased activity of BCHE protein (PMID 35547012)
- Thioctic Acid inhibits the reaction [Potassium Dichromate results in decreased expression of BRCA2 mRNA] (PMID 23608068)
- [Potassium Dichromate co-treated with potassium chromate(VI)] inhibits the reaction [Benzo(a)pyrene results in increased expression of C1QTNF2 mRNA] (PMID 14625279)
- [Potassium Dichromate co-treated with potassium chromate(VI)] inhibits the reaction [Benzo(a)pyrene results in increased expression of CAML mRNA] (PMID 14625279)
- [Cadmium Chloride co-treated with Potassium Dichromate] results in increased activity of CASP3 protein (PMID 25409916)
- [Cadmium Chloride co-treated with Potassium Dichromate] results in increased expression of CASP3 mRNA (PMID 25409916)
- [Cadmium Chloride co-treated with Potassium Dichromate] results in increased expression of CASP7 mRNA (PMID 25409916)
- [Cadmium Chloride co-treated with Potassium Dichromate] results in increased activity of CASP9 protein (PMID 25409916)
- [Cadmium Chloride co-treated with Potassium Dichromate] results in increased expression of CASP9 mRNA (PMID 25409916)
- [Cadmium Chloride co-treated with Potassium Dichromate] results in increased activity of CAT protein (PMID 25409916)
- [Cadmium Chloride co-treated with Potassium Dichromate] results in increased expression of CAT mRNA (PMID 25409916)
- [Potassium Dichromate results in increased abundance of chromium hexavalent ion] which results in increased activity of CAT protein (PMID 31756458)
- [sodium arsenite co-treated with Potassium Dichromate co-treated with Phloretin co-treated with biochanin A co-treated with coenzyme Q10] results in increased activity of CAT protein (PMID 39177155)
- Taurine inhibits the reaction [Potassium Dichromate results in decreased activity of CAT protein] (PMID 15621940)
- [Potassium Dichromate results in increased abundance of chromium hexavalent ion] which results in increased expression of CCND1 mRNA (PMID 31756458)
- SHH protein affects the reaction [[Potassium Dichromate results in increased abundance of chromium hexavalent ion] which results in increased expression of CCND1 mRNA] (PMID 31756458)
- Thioctic Acid inhibits the reaction [Potassium Dichromate results in increased expression of CDX4 mRNA] (PMID 23608068)
- [Potassium Dichromate co-treated with potassium chromate(VI)] inhibits the reaction [Benzo(a)pyrene results in increased expression of CLP1 mRNA] (PMID 14625279)
- [Potassium Dichromate results in increased abundance of chromium hexavalent ion] which results in increased expression of COL1A1 mRNA (PMID 31756458)
- SHH protein affects the reaction [[Potassium Dichromate results in increased abundance of chromium hexavalent ion] which results in increased expression of COL1A1 mRNA] (PMID 31756458)
- [Potassium Dichromate co-treated with potassium chromate(VI)] inhibits the reaction [Benzo(a)pyrene results in increased expression of CYP1A1 mRNA] (PMID 14625279)
- [Cadmium Chloride co-treated with Potassium Dichromate] results in increased expression of DDIT3 mRNA (PMID 25409916)
- [Potassium Dichromate results in increased abundance of chromium hexavalent ion] which results in increased expression of DES protein (PMID 31756458)
- SHH protein affects the reaction [[Potassium Dichromate results in increased abundance of chromium hexavalent ion] which results in increased expression of DES protein] (PMID 31756458)
- [Potassium Dichromate co-treated with potassium chromate(VI)] inhibits the reaction [Benzo(a)pyrene results in increased expression of DOK5 mRNA] (PMID 14625279)
- [Potassium Dichromate co-treated with potassium chromate(VI)] inhibits the reaction [Benzo(a)pyrene results in increased expression of EIF1B mRNA] (PMID 14625279)
- [Potassium Dichromate co-treated with potassium chromate(VI)] inhibits the reaction [Benzo(a)pyrene results in increased expression of ELF3 mRNA] (PMID 14625279)
- [Potassium Dichromate co-treated with potassium chromate(VI)] inhibits the reaction [Benzo(a)pyrene results in increased expression of ENTPD5 mRNA] (PMID 14625279)
- [Potassium Dichromate co-treated with potassium chromate(VI)] inhibits the reaction [Benzo(a)pyrene results in increased expression of ERCC5 mRNA] (PMID 14625279)
- [Potassium Dichromate co-treated with potassium chromate(VI)] inhibits the reaction [Benzo(a)pyrene results in increased expression of ESD mRNA] (PMID 14625279)
- Thioctic Acid inhibits the reaction [Potassium Dichromate results in increased expression of FLT1 mRNA] (PMID 23608068)
- Thioctic Acid inhibits the reaction [Potassium Dichromate results in increased expression of FRAS1 mRNA] (PMID 23608068)
- [Potassium Dichromate co-treated with potassium chromate(VI)] inhibits the reaction [Benzo(a)pyrene results in increased expression of G6PDX mRNA] (PMID 14625279)
- [Potassium Dichromate co-treated with potassium chromate(VI)] inhibits the reaction [Benzo(a)pyrene results in increased expression of GCLC mRNA] (PMID 14625279)
- [Potassium Dichromate results in increased abundance of chromium hexavalent ion] which results in increased expression of GLI1 mRNA (PMID 31756458)
- SHH protein affects the reaction [[Potassium Dichromate results in increased abundance of chromium hexavalent ion] which results in increased expression of GLI1 mRNA] (PMID 31756458)
- [Potassium Dichromate results in increased abundance of chromium hexavalent ion] which results in increased expression of GLI2 mRNA (PMID 31756458)
- [Potassium Dichromate results in increased abundance of chromium hexavalent ion] which results in increased expression of GLI2 protein (PMID 31756458)
- SHH protein affects the reaction [[Potassium Dichromate results in increased abundance of chromium hexavalent ion] which results in increased expression of GLI2 mRNA] (PMID 31756458)
- SHH protein affects the reaction [[Potassium Dichromate results in increased abundance of chromium hexavalent ion] which results in increased expression of GLI2 protein] (PMID 31756458)
- [Potassium Dichromate results in increased abundance of chromium hexavalent ion] which results in increased activity of GPT protein (PMID 31756458)
- [Potassium Dichromate co-treated with potassium chromate(VI)] inhibits the reaction [Benzo(a)pyrene results in increased expression of GSTA mRNA] (PMID 14625279)
- [Potassium Dichromate co-treated with potassium chromate(VI)] inhibits the reaction [Benzo(a)pyrene results in increased expression of GSTA4 mRNA] (PMID 14625279)
- Thioctic Acid inhibits the reaction [Potassium Dichromate results in decreased expression of GSTM7 mRNA] (PMID 23608068)
- [Potassium Dichromate co-treated with potassium chromate(VI)] inhibits the reaction [Benzo(a)pyrene results in increased expression of GSTP1 mRNA] (PMID 14625279)
- [Potassium Dichromate results in increased abundance of chromium hexavalent ion] which results in increased expression of HHIP mRNA (PMID 31756458)
- [Cadmium Chloride co-treated with Potassium Dichromate] results in increased expression of HMOX1 mRNA (PMID 25409916)
- [Potassium Dichromate affects the localization of and results in decreased ubiquitination of NFE2L2 protein] which results in increased expression of HMOX1 mRNA (PMID 17420218)
- Potassium Dichromate promotes the reaction [NFE2L2 protein binds to HMOX1 enhancer] (PMID 17420218)
- Thioctic Acid inhibits the reaction [Potassium Dichromate results in decreased expression of HS1BP3 mRNA] (PMID 23608068)
- Thioctic Acid inhibits the reaction [Potassium Dichromate results in increased expression of HSD3B4 mRNA] (PMID 23608068)
- [Potassium Dichromate co-treated with potassium chromate(VI)] inhibits the reaction [Benzo(a)pyrene results in increased expression of HSPA4L mRNA] (PMID 14625279)
- [Potassium Dichromate results in increased abundance of chromium hexavalent ion] which results in increased expression of IHH mRNA (PMID 31756458)
- Acetylcysteine inhibits the reaction [[Potassium Dichromate results in increased abundance of chromium hexavalent ion] which results in increased expression of IL1B protein] (PMID 36880428)
- [Potassium Dichromate results in increased abundance of chromium hexavalent ion] which results in increased expression of IL1B mRNA (PMID 36880428)
- Thioctic Acid inhibits the reaction [Potassium Dichromate results in decreased expression of IL22RA2 mRNA] (PMID 23608068)
- Acetylcysteine inhibits the reaction [[Potassium Dichromate results in increased abundance of chromium hexavalent ion] which results in increased expression of IL6 protein] (PMID 36880428)
- [Potassium Dichromate results in increased abundance of chromium hexavalent ion] which results in increased expression of IL6 mRNA (PMID 36880428)
- Potassium Dichromate affects the localization of and results in decreased ubiquitination of KEAP1 protein (PMID 17420218)
